Pathway figure: Hydrogen sulfide metabolite trimethylsulfonium is found in human urine
Paper: The hydrogen sulfide metabolite trimethylsulfonium is found in human urine. Bassam Lajin, et al. Sci Rep. 2016;6:27038. PMC4887869, F4
Possible Homo sapiens genes, matched automatically to the figure's text: GSS, CAT, CBS, RHD
Possible Mus musculus genes, matched automatically to the figure's text: Gss, Cat, Cbs, hs, Rhd, Apk

Caption: Excess cysteine is converted to sulfate (~80% of total urinary sulfur), or taurine (~3% of total urinary sulfur). In addition to the mercaptopyruvate pathway, two enzymes belonging to the transsulfuration pathway (CSE and CBS) undertake the production of hydrogen sulfide. Hydrogen sulfide is oxidized in the mitochondria in a three-step process. First, SQR-bound persulfide is formed at a cysteine residue of SQR. Second, a putative sulfur dioxygenase oxidizes the persulfide group producing sulfite. Third, a sulfur transferase enzyme (rhodanese) transfers a sulfur atom to sulfite from another molecule of SQR-bound persulfide to form thiosulfate. Another source of thiosulfate is the transfer of a sulfur atom from mercaptopyruvate to sulfite via 3-MPST. Sulfate can be activated to form the global sulfate donor PAPS which results in the formation of ester sulfate metabolites that collectively contribute up to ~9% of total urinary sulfur. 3-MPST, 3-mercaptopyruvate sulfurtransferase; APS, adenosine 5′-phosphosulfate; ATPS, ATP sulfurylase; APK, APS kinase; CAT, cysteine aminotransferase; CDO, cysteine dioxygenase; AST, aspartate (cysteinesulfinate) aminotransferase; CSD, Cysteine sulfinic acid decarboxylase; CSE, cystathionine γ-lyase; CBS, cystathionine β-synthase; GCL, glutamate-cysteine ligase; GSS, glutathione synthetase; HTDH, hypotaurine dehydrogenase; PAPS, 3′-phosphoadenosine-5′-phosphosulfate; Rhd, rhodanese; SO, sulfite oxidase; SQR, sulfide quinone reductase; SQR-S-SH, SQR-bound persulfide; TMT, thiol S-methyltransferase; TEMT, thioether S-methyltransferase.
